Drug: Chlorbenzoxamine (INN)
KEGG drug D07093

## Properties
* Formula: C27H31ClN2O
* Exact mass: 434.2125
* Mol weight: 435.00

## Efficacy
* Anti-ulcerative

## Classification
* Anatomical Therapeutic Chemical (ATC) classification > A ALIMENTARY TRACT AND METABOLISM > A03 DRUGS FOR FUNCTIONAL GASTROINTESTINAL DISORDERS > A03A DRUGS FOR FUNCTIONAL GASTROINTESTINAL DISORDERS > A03AX Other drugs for functional gastrointestinal disorders > A03AX03 Chlorbenzoxamine

## Comment
* ATC code: A03AX03

## Cross-references
* CAS: 522-18-9
* PubChem: 51091434
* LigandBox: D07093
* J-GLOBAL: J6.619B
